MAP3K8 (TPL2)-dependent MAPK1/3 activation

Organism: Homo sapiens
Source: Reactome R-HSA-5684264

Tumor progression locus-2 (TPL2, also known as COT and MAP3K8) functions as a mitogen-activated protein kinase (MAPK) kinase kinase (MAP3K) in various stress-responsive signaling cascades. MAP3K8 (TPL2) mediates phosphorylation of MAP2Ks (MEK1/2) which in turn phosphorylate MAPK (ERK1/2) (Gantke T et al., 2011).
In the absence of extra-cellular signals, cytosolic MAP3K8 (TPL2) is held inactive in the complex with ABIN2 (TNIP2) and NFkB p105 (NFKB1) (Beinke S et al., 2003; Waterfield MR et al., 2003; Lang V et al., 2004). This interaction stabilizes MAP3K8 (TPL2) but also prevents MAP3K8 and NFkB from activating their downstream signaling cascades by inhibiting the kinase activity of MAP3K8 and the proteolysis of NFkB precursor protein p105. Upon activation of MAP3K8 by various stimuli (such as LPS, TNF-alpha, and IL-1 beta), IKBKB phosphorylates NFkB p105 (NFKB1) at Ser927 and Ser932, which trigger p105 proteasomal degradation and releases MAP3K8 from the complex (Beinke S et al., 2003, 2004; Roget K et al., 2012). Simultaneously, MAP3K8 is activated by auto- and/or transphosphorylation (Gantke T et al. 2011; Yang HT et al. 2012). The released active MAP3K8 phosphorylates its substrates, MAP2Ks. The free MAP3K8, however, is also unstable and is targeted for proteasome-mediated degradation, thus restricting prolonged activation of MAP3K8 (TPL2) and its downstream signaling pathways (Waterfield MR et al. 2003; Cho J et al., 2005). Furthermore, partially degraded NFkB p105 (NFKB1) into p50 can dimerize with other NFkB family members to regulate the transcription of target genes.
MAP3K8 activity is thought to regulate the dynamics of transcription factors that control an expression of diverse genes involved in growth, differentiation, and inflammation. Suppressing the MAP3K8 kinase activity with selective inhibitors, such as C8-chloronaphthyridine-3-carbonitrile, caused a significant reduction in TNFalpha production in LPS- and IL-1beta-induced both primary human monocytes and human blood (Hall JP et al. 2007). Similar results have been reported for mouse LPS-stimulated RAW264.7 cells (Hirata K et al. 2010). Moreover, LPS-stimulated macrophages derived from Map3k8 knockout mice secreted lower levels of pro-inflammatory cytokines such as TNFalpha, Cox2, Pge2 and CXCL1 (Dumitru CD et al. 2000; Eliopoulos AG et al. 2002). Additionally, bone marrow-derived dendritic cells (BMDCs) and macrophages from Map3k8 knockout mice showed significantly lower expression of IL-1beta in response to LPS, poly IC and LPS/MDP (Mielke et al., 2009). However, several other studies seem to contradict these findings and Map3k8 deficiency in mice has been also reported to enhance pro-inflammatory profiles. Map3k8 deficiency in LPS-stimulated macrophages was associated with an increase in nitric oxide synthase 2 (NOS2) expression (López-Peláez et al., 2011). Similarly, expression of IRAK-M, whose function is to compete with IL-1R-associated kinase (IRAK) family of kinases, was decreased in Map3k8-/- macrophages while levels of TNF and IL6 were elevated (Zacharioudaki et al., 2009). Moreover, significantly higher inflammation level was observed in 12-O-tetradecanoylphorbol-13-acetate (TPA)-treated Map3k8-/- mouse skin compared to WT skin (DeCicco-Skinner K. et al., 2011). Additionally, MAP3K8 activity is associated with NFkB inflammatory pathway. High levels of active p65 NFkB were observed in the nucleus of Map3k8 -/- mouse keratinocytes that dramatically increased within 15-30 minutes of TPA treatment. Similarly, increased p65 NFkB was observed in Map3k8-deficient BMDC both basally and after stimulation with LPS when compared to wild type controls (Mielke et al., 2009). The data opposes the findings that Map3k8-deficient mouse embryo fibroblasts and human Jurkat T cells with kinase domain-deficient protein have a reduction in NFkB activation but only when certain stimuli are administered (Lin et al., 1999; Das S et al., 2005). Thus, it is possible that whether MAP3K8 serves more of a pro-inflammatory or anti-inflammatory role may depend on cell- or tissue type and on stimuli (LPS vs. TPA, etc.) (Mielke et al., 2009; DeCicco-Skinner K. et al., 2012).
MAP3K8 has been also studied in the context of carcinogenesis, however the physiological role of MAP3K8 in the etiology of human cancers is also convoluted (Vougioukalaki M et al., 2011; DeCicco-Skinner K. et al., 2012).
Evidence (PubMed): 19933865, 10072079, 20606319, 19414798, 17848581, 22988300, 15169888, 12234923, 21469113, 12667451, 15485931, 21135874, 21377269, 11163183, 12832462, 22733995, 15699325

Part of: MAP kinase activation; Interleukin-1 signaling

Steps in order:

Reaction 1: NFKB p105, TPL2 (COT) and ABIN2 form a stable complex
Inputs: NFKB1(1-968) + TNIP2 + MAP3K8
Outputs: NFKB1:MAP3K8:TNIP2
Takes place in: cytosol
Negative regulators: Ub-p-NFkB1 p105 | 3xUb, 2xp-S-NFKB1(1-968):p-S,T-MAP3K8:TNIP2
The C-terminal half of NFKB1 p105 forms a high-affinity stoichiometric association with MAP3K8 (TPL2) via two distinct interactions (Belich et al. 1999; Beinke et al. 2003). The Tpl2 C-terminus (residues 398-467) binds to a region N-terminal to the p105 ankyrin repeat region (human p105 residues 497-534), whereas the Tpl2 kinase domain interacts with the p105 death domain (Beinke et al. 2003). In unstimulated macrophages, all detectable Tpl2 is associated with p105 (Belich et al. 1999; Lang et al. 2004). Binding to p105 maintains the stability of Tpl2 but inhibits Tpl2 MEK kinase activity by preventing access to MEK (Beinke et al. 2003; Waterfield et al. 2003). Tpl2 phosphorylation at Thr-290 may also play a role in the activation of Tpl2 (Cho & Tsichlis 2005).
A20-binding inhibitor of NFkappaB2 (ABIN-2 ot TNIP2) interacts with Tpl2 and p105 but preferentially forms a ternary complex with both proteins. As ABIN2 is a polyubiquitin binding protein, it has been suggested that it may facilitate recruitment of the p105/Tpl2 complex to the activated IKK complex, allowing IKK2 induced p105 phosphorylation and consequent Tpl2 activation.
Degradation of NFKB p105 frees Tpl2 from p105 allowing it to activate MEK1.
Where:
  NFKB1:MAP3K8:TNIP2 = complex of NFKB1(1-968), TNIP2, MAP3K8
  Ub-p-NFkB1 p105: with O-phospho-L-serine at 927, O-phospho-L-serine at 932, 3 x ubiquitinylated lysine
  3xUb, 2xp-S-NFKB1(1-968):p-S,T-MAP3K8:TNIP2 = complex of Ub-p-NFkB1 p105, TNIP2, p-S400,T290-MAP3K8
  p-S400,T290-MAP3K8: with O-phospho-L-threonine at 290, O-phospho-L-serine at 400
Evidence (PubMed): 9950430, 15169888, 12832462, 12667451, 15699325
Next: step 4

Reaction 2: IKBKB phosphorylates NFkB p105 within the NFkB p105:TPL2:ABIN2 complex
Inputs: NFKB1:MAP3K8:TNIP2 + 2 ATP
Outputs: 2 ADP + p-S927,S932-NFKB1(1-968):MAP3K8:TNIP2
Takes place in: cytosol
Enzyme or catalyst: p-S177,S181-IKKB:IKKA:NEMO, IkappaB kinase activity (active unit: p-S177,S181-IKBKB) (EC 2.7.11.10)
NFkappaB p105 protein (p105) is a precursor of the NFkappaB p50 subunit and an inhibitor of NFkappaB. The IkappaB kinase (IKK) complex phosphorylates p105 on S927 within the PEST region. TNF-alpha-induced p105 proteolysis additionally requires the phosphorylation of S932. Purified IKK (IKK1) or IKKB (IKK2) can phosphorylate both these regulatory serines in vitro.
Where:
  p-S927,S932-NFKB1(1-968):MAP3K8:TNIP2 = complex of TNIP2, p-S927,S932-NFKB1(1-968), MAP3K8
  p-S927,S932-NFKB1(1-968): with O-phospho-L-serine at 927, O-phospho-L-serine at 932
  p-S177,S181-IKKB:IKKA:NEMO = complex of CHUK, p-S177,S181-IKBKB, IKBKG
  p-S177,S181-IKBKB: with O-phospho-L-serine at 177, O-phospho-L-serine at 181
Evidence (PubMed): 12482991
Follows, from another pathway: Activated TAK1 mediates phosphorylation of the IKK Complex (in SARS-CoV-2 activates/modulates innate and adaptive immune responses)
Next: step 5

Reaction 3: MAP3K8 is phosphorylated
Inputs: NFKB1:MAP3K8:TNIP2 + ATP
Outputs: NFKB1:p-T290-MAP3K8:TNIP2 + ADP
Takes place in: cytosol
The activity of tumor progression locus-2 (TPL2, also known as COT and MAP3K8) is regulated by means of phosphorylation (Gantke T 2011).
The catalytic subunit of MAP3K8 (TPL2) was reported to undergo phosphorylation at Thr290 in human embryonic kidney 293 (HEK293) cells transfected with MAP3K8 (Luciano BS et al. 2004; Cho J et al. 2005; Stafford MJ et al. 2006). Mutation of this residue to alanine prevented the LPS-stimulated activation of MAP3K8 in mouse macrophages (Cho J et al. 2005). A catalytically inactive mutant of MAP3K8 (Tpl2-K167M) was reported to become phosphorylated at Thr290 in transfected HEK-293 cells, suggesting that Thr290 phosphorylation occurs as a result of trans-phosphorylation (Cho J et al. 2005). In addition, the phosphorylation at Thr290 was also reported to be catalysed by IKBKB, based on small interfering RNA (siRNA)-knockdown studies and the use of high concentrations of the IKBKB inhibitor PS1145 (Cho J et al. 2005). However, the other work showed that lower concentrations of PS1145, but nevertheless sufficient to completely inhibit IKBKB, did not affect the IL-1-stimulated phosphorylation of transfected MAP3K8 at Thr290, suggesting that the IL-1 beta stimulated phosphorylation of Thr290 is catalysed by a protein kinase distinct from IKBKB (Stafford MJ et al. 2006).
Activation of MAP3K8 may also occur trough phosphorylation on Ser62 and Ser400 (Stafford MJ et al. 2006; Roget K et al. 2012).
Where:
  NFKB1:p-T290-MAP3K8:TNIP2 = complex of NFKB1(1-968), TNIP2, p-S400,T290-MAP3K8
Evidence (PubMed): 21135874, 22988300, 15778223, 15466476, 16806191
Follows, from another pathway: Activated TAK1 mediates phosphorylation of the IKK Complex (in SARS-CoV-2 activates/modulates innate and adaptive immune responses)
Next: step 5

Reaction 4: IKBKB phosphorylates TPL2 (MAP3K8) at Ser400
Inputs: NFKB1:MAP3K8:TNIP2 + ATP
Outputs: ADP + NFKB1:p-S400-MAP3K8:TNIP2
Takes place in: cytosol
Enzyme or catalyst: p-S177,S181-IKKB:IKKA:NEMO, IkappaB kinase activity (active unit: p-S177,S181-IKBKB) (EC 2.7.11.10)
The activity of tumor progression locus-2 (TPL2, also known as COT and MAP3K8) is regulated by means of phosphorylation (Stafford MJ et al., 2004; Cho J et al., 2005; Black TM et al., 2007; Robinson MJ et al., 2007). MAP3K8 undergoes phosphorylation on S400 in its C-terminal tail to activate MAP2Ks (MEK1/2) in LPS-stimulated macrophages (Robinson MJ et al., 2007). Different experimental systems have suggested that S400 is either autophosphosphorylated by MAPK3P8 or transphosphorylated (Kane LP et al., 2002; Robinson MJ et al., 2007; Roget K et al, 2012).
Where:
  NFKB1:p-S400-MAP3K8:TNIP2 = complex of NFKB1(1-968), TNIP2, p-S400-MAP3K8
  p-S400-MAP3K8: with O-phospho-L-serine at 400
Evidence (PubMed): 22988300, 12138205, 17472361, 17709378, 15778223, 16806191
Follows, from another pathway: Activated TAK1 mediates phosphorylation of the IKK Complex (in SARS-CoV-2 activates/modulates innate and adaptive immune responses)
Next: step 5

Reaction 5: SCF betaTrCP1,2 binds p-NFkB p105:TPL2:ABIN2
Inputs: p-S927,S932-NFKB1(1-968):p-S,T-MAP3K8:TNIP2 + SCF-beta-TrCp1,2
Outputs: SCF-beta-TrCP1,2:p-S927,S932-NFKB1:p-S,T-MAP3K8:TNIP2
Takes place in: cytosol
IKK-mediated NFkB p105 phosphorylation generates a binding site for betaTrCP, the receptor subunit of the SCF-type beta-TrCP ubiquitin E3 ligase complex.
Where:
  p-S927,S932-NFKB1(1-968):p-S,T-MAP3K8:TNIP2 = complex of TNIP2, p-S927,S932-NFKB1(1-968), p-S400,T290-MAP3K8
  SCF-beta-TrCp1,2 = any of BTRC:CUL1:SKP1, CUL1:FBXW11:SKP1
  BTRC:CUL1:SKP1 = complex of BTRC, Skp1, Cul1
  CUL1:FBXW11:SKP1 = complex of FBXW11, Skp1, Cul1
  SCF-beta-TrCP1,2:p-S927,S932-NFKB1:p-S,T-MAP3K8:TNIP2 = complex of p-S927,S932-NFKB1(1-968):p-S,T-MAP3K8:TNIP2, SCF-beta-TrCp1,2
Evidence (PubMed): 14673179, 11158290, 12482991
Next: step 6

Reaction 6: SCF betaTrCP ubiquitinates NFKB p105 within p-S927, S932-NFkB p105:TPL2:ABIN2
Inputs: SCF-beta-TrCP1,2:p-S927,S932-NFKB1:p-S,T-MAP3K8:TNIP2 + 9 ubiquitin
Outputs: 3xUb, 2xp-S-NFKB1(1-968):p-S,T-MAP3K8:TNIP2 + SCF-beta-TrCp1,2
Takes place in: cytosol
Enzyme or catalyst: SCF-beta-TrCP1,2:p-S927,S932-NFKB1:p-S,T-MAP3K8:TNIP2, ubiquitin-protein transferase activity (active unit: SCF-beta-TrCp1,2) (EC 6.3.2.19)
Beta-TrCP ubiquitinates p105 at several lysine residues within the C-terminal region 660-968. The level of ubiquitination is variable; in this reaction p105 is represented with 3 ubiquitinated lysine residues. Removal of all lysines within this region abolishes subsequent p105 degradation.
Where:
  ubiquitin = any of RPS27A(1-76), UBA52(1-76), UBB(1-76), UBB(77-152), UBB(153-228), UBC(1-76), UBC(77-152), UBC(153-228), UBC(229-304), UBC(305-380), UBC(381-456), UBC(457-532), UBC(533-608), UBC(609-684)
Evidence (PubMed): 14673179, 9535861
Next: step 7

Reaction 7: 3xUb,p-S-NFkB p105:TPL2:ABIN2 dissociates due to degradation of p105
Inputs: 3xUb, 2xp-S-NFKB1(1-968):p-S,T-MAP3K8:TNIP2
Outputs: TNIP2 + p-S400,T290-MAP3K8 + 9 ubiquitin
Takes place in: cytosol
IKBKB-induced proteolysis of NFkB p105 to p50 releases MAP3K8 (TPL2) from the complex with NFkB p105 and ABIN2. On TLR or IL1beta stimulation, dissociated MAP3K8 with an adequate phosphorylation state activates MAP2K (MKK1/2) and consequently MAPK1/3 (ERK1/2).
Evidence (PubMed): 22988300, 15169888, 12832462, 12667451
Next: step 8

Reaction 8: TPL2 phosphorylates MEK1, SEK1
Inputs: MEK1, SEK1 + ATP
Outputs: ADP + Phospho-MEK1, phospho-SEK1
Takes place in: cytosol
Enzyme or catalyst: p-S400,T290-MAP3K8, MAP kinase kinase kinase activity (EC 2.7.11.25)
Tpl2 (also known as Cot, officially known as MAP3K8) is constitutively bound to NFKB p105 (p105) which inhibits its MEK kinase activity in resting cells. Proteolysis of p105 frees Tpl2 from p105 and allows subsequent phosphorylation and activation of MEK1. Tpl2 can also activate SEK1 (MAP2K4). Phosphorylation of Tpl-2 is believed to play a role in its activation (Cho et al, 2005; Robinson et al. 2007).
Positions of phosphorylations represented here are inferred from general experimental data (Zheng & Guan, 1994).
Where:
  MEK1, SEK1 = any of MAP2K1, MAP2K4
  Phospho-MEK1, phospho-SEK1 = any of p-S218,S222-MAP2K1, p-S257,T261-MAP2K4
  p-S218,S222-MAP2K1: with O-phospho-L-serine at 218, O-phospho-L-serine at 222
  p-S257,T261-MAP2K4: with O-phospho-L-serine at 257, O-phospho-L-threonine at 261
Evidence (PubMed): 17709378, 8131746
Leads on, in another pathway, to: MAP2K1 binds MAPK3 (in MAPK3 (ERK1) activation)

Participating genes (16): BTRC, CHUK, CUL1, FBXW11, IKBKB, IKBKG, MAP2K1, MAP2K4, MAP3K8, NFKB1, RPS27A, SKP1, TNIP2, UBA52, UBB, UBC